Causal activity model. Organism: Mus musculus.

1. protein-ribulosamine 3-kinase activity, enabled by Fn3krp [sequence orthology: PMID 15137908]
   ATP(4-) + ribulosamine => ADP(3-) + amino sugar phosphate
   occurs in: cytosol [PMID 15137908]
   part of: peptidyl-lysine deglycation [PMID 15137908]
2. protein-fructosamine 3-kinase activity, enabled by Fn3k [direct assay, mutant phenotype: PMID 11016445, PMID 16819943]
   ATP(4-) + fructosamine => ADP(3-) + amino sugar phosphate
   occurs in: cytosol [PMID 16819943]
   part of: peptidyl-lysine deglycation [PMID 16819943, PMID 20009024]

Gene products: Fn3k, Fn3krp

Model: Peptidyl-lysine deglycation (Mouse)